Possible Homo sapiens genes, matched automatically to the figure's text: EGFR, IGF1R, MTOR

Caption: Targeted therapies for head and neck cancer. EGFR: epidermal growth factor receptor; HER-2: human epidermal growth factor receptor 2; VEGFR: vascular endothelial growth factor receptor; IGF-1R: insulin growth factor-1 receptor; mTOR: mammalian target of rapamycin; NF-κB: nuclear factor-kappa B.
Paper: mTOR Pathway and mTOR Inhibitors in Head and Neck Cancer. Wei Gao, et al. ISRN Otolaryngol. 2012;2012:953089. PMC3671705, F1
Pathway figure: Targeted therapies for head and neck cancer
